Possible Homo sapiens genes, matched automatically to the figure's text: APOL1, NLRP12, TLR4, NLRP3, IL1B

Caption: Proposed mechanisms of cell injury induced by APOL1 variants. Shown are five postulated mechanisms by which APOL1 damages podocytes and microvascular cells. Pathway 1 involves increased APOL1 gene expression. The other pathways involve activation of cation channels, altered endolysosomal trafficking, increased IL-1β driven inflammation and PKR activation, which leads to reduced protein synthesis.
Paper: Therapeutics for APOL1 nephropathies: putting out the fire in the podocyte. Jurgen Heymann, et al. Nephrol Dial Transplant. 2017 Jan;32(Suppl 1):i65-i70. PMC5837624, F1
Pathway figure: Proposed mechanisms of cell injury induced by APOL1 variants
